A compound

Properties
Formula: C24H39N7O17P3SR

Reactions
(2S)-2-Methylacyl-CoA <=> this compound (R04729, EC 5.1.99.4)

This compound is (2R)-2-Methylacyl-CoA.
KEGG compound C05329

Comment
Generic compound in reaction hierarchy

Cross-references
PubChem: 7709
